The Lantibiotic Immunity Protein (LIP) Family (TC 9.B.351)

Transporter Classification Database family. Class 9: Incompletely Characterized Transport Systems; subclass 9.B: Putative transport proteins.

The Lantibiotic Immunity Protein (LIP) Family

Lantibiotics are antimicrobial peptides from the bacteriocin family, secreted by Gram-positive bacteria. These peptides differ from other bacteriocins by the presence of (methyl)lanthionine residues, which result from enzymatic modification of precursor peptides encoded by structural genes. Several groups of lantibiotics have been distinguished, the largest of which is the lacticin 481 group. This group consists of many members, including lacticin 481, streptococcin A-FF22, mutacin II, nukacin ISK-1, and salivaricins. Dufour et al. 2007 reviewed this lantibiotic group. They discussed the transcriptional regulation of the lantibiotic genes, the biosynthetic machinery, in particular the ability to perform in vitro prepeptide maturation, and partial characterization of the type of immunity protein used. This group differs in many aspects from the best known lantibiotic group (the nisin group), but shares properties with less-studied groups such as the mersacidin, cytolysin and lactocin S groups.

Immunity to a lantibiotic, nukacin ISK-1, is conferred by NukFEG (ABC transporter) and NukH (lantibiotic-binding protein) cooperatively. Okuda et al. 2005 identified the functional domains of NukH. The topological analysis indicated that NukH possesses two external loops and three TMSs. Deletion of the N or C terminus of NukH did not affect its function, but amino acid substitutions in the respective loops abolished function. Deletion of the third TMS also resulted in loss of immunity but did not affect the binding activity. These findings suggest that the whole structure of NukH, except for the N- and C-termini, is essential for its full immunity function, and that NukH somehow inactivates nukacin ISK-1 after binding. Recombinant L. lactis expressing nukH interacted with nukacin ISK-1 and lacticin 481 but not with nisin A (Aso et al. 2005). NukH recognizes the C-terminal ring region of nukacin ISK-1 in an energy-independent fashon. Thus, after being captured by NukH in an energy-independent manner, nukacin ISK-1 is transported out by NukFEG in an energy-dependent manner (Okuda et al. 2008). Unusual amino acids play a role in NukH recognition, and nukacin may bind to NukH via an intermolecular disulfide bond after it is weakly recognized by NukH (Okuda et al. 2008).